Relations of Homo sapiens MIR4501 in Comparative Toxicogenomics Database, through Pathway Commons

MIR4501 is affected by sodium arsenite [PMID 28972549].